# Branched-chain amino acids degradation 2
KEGG network element N01619, Homo sapiens
Type: Reference

## Definition
[KIC,KIV,KMV]+Lipoyl-E2 -- BCKDH >> DBT -> [IV-CoA,IB-CoA,2-MB-CoA]+Dihydrolipoyl-E2

## Steps
1) [KIC,KIV,KMV]+Lipoyl-E2 ([4-Methyl-2-oxopentanoate, 3-Methyl-2-oxobutanoic acid, (S)-3-Methyl-2-oxopentanoic acid]+Enzyme N6-(lipoyl)lysine) is converted or moved to [IV-CoA,IB-CoA,2-MB-CoA]+Dihydrolipoyl-E2 ([3-Methylbutanoyl-CoA, 2-Methylpropanoyl-CoA, (S)-2-Methylbutanoyl-CoA]+Enzyme N6-(dihydrolipoyl)lysine) by BCKDH (BCKDHA+BCKDHB), then DBT.

## Metabolites
- 4-Methyl-2-oxopentanoate (C00233)
- 3-Methyl-2-oxobutanoic acid (C00141)
- (S)-3-Methyl-2-oxopentanoic acid (C00671)
- [E2 protein] N6-(lipoyl)lysine (C15972)
- 3-Methylbutanoyl-CoA (C02939)
- 2-Methylpropanoyl-CoA (C00630)
- (S)-2-Methylbutanoyl-CoA (C15980)
- [E2 protein] N6-(dihydrolipoyl)lysine (C15973)

## Genes
- BCKDHA; branched chain keto acid dehydrogenase E1 subunit alpha (GeneID 593)
- BCKDHB; branched chain keto acid dehydrogenase E1 subunit beta (GeneID 594)
- DBT; dihydrolipoamide branched chain transacylase E2 (GeneID 1629)

## Network maps
- Valine, leucine and isoleucine degradation (nt06024)
- Lipoic acid metabolism (nt06032)

## Pathways
- Valine, leucine and isoleucine degradation (hsa00280)
